Organism: Mus musculus

Ligands in cell-cell communication lists:
Ptgs2 (Prostaglandin G/H synthase 2): listed by LIANA mouse consensus

Receptor: Gpr44